Type: synthetic organic

Targets:
- A1 receptor [Adora1] (agonist, selective; pKi 9.1; rat; PMID 8441759)
- A2A receptor [Adora2a] (agonist, selective; pKi 6.3; rat; PMID 8441759)
- A2A receptor [ADORA2A] (agonist, full agonist; pKi 5.9; human; PMID 9920286, 9179373)
- A2B receptor [ADORA2B] (agonist, selective; pKi 3.8; human; PMID 6253037)
- A3 receptor [ADORA3] (agonist, selective; pKi 6.0; human; PMID 8617970)
- A3 receptor [Adora3] (agonist, selective; pKi 6.8; rat; PMID 8022403)

Ligand: N(6)-cyclohexyladenosine